Maf (MAF bZIP transcription factor)
Mus musculus, PhosphoSitePlus regulatory sites

Protein type: Cell development/differentiation; DNA-binding; Oncoprotein; Transcription factor; Tumor suppressor
UniProt: P54843

Modified sites with a known effect (4):
- Y21 phosphorylation: TSPLAMEyVNDFDLM | function: molecular association, regulation | process: transcription, induced | other binding: DNA (induced) | note: IL-4 and IL-21 induction | PMID 25993510
- K33 sumoylation: DLMKFEVkKEPVETD | function: molecular association, regulation; intracellular localization | process: transcription, inhibited | other binding: DNA (disrupted) | note: recruitment of MAF to the IL-4 gene | PMID 19553542; 20127678
- Y92 phosphorylation: KAHLEDYyWMTGYPQ | domain Maf_N | function: molecular association, regulation | process: transcription, induced | other binding: DNA (induced) | note: IL-4 and IL-21 induction | PMID 25993510
- Y131 phosphorylation: LQGGFDGyARGAQQL | function: molecular association, regulation | process: transcription, induced | other binding: DNA (induced) | note: IL-4 and IL-21 induction | PMID 25993510
